SDO1 (SGD:S000004012)
GO-CAM causal activity model. Organism: Saccharomyces cerevisiae S288C.

Annotated activities:
- SDO1 has guanyl-nucleotide exchange factor activity [PMID 23831625]
- SDO1 acts in cytosolic ribosome assembly [PMID 17353896]
Other statements:
- SDO1 (located in cytoplasm) [PMID 14562095]
- SDO1 (located in nucleus) [PMID 14562095]